# DUSP22
Type: protein
Organism: Homo sapiens
Identifier: Q9NRW4
Protein name: Dual specificity protein phosphatase 22

Curated causal relations that act on it:
1. FUS (RNA-binding protein FUS) represses the expression of DUSP22 by post transcriptional regulation (indirect).
  Evidence (PMID 28515487; Mus musculus): This conclusion is also supported by the analysis of alternative splicing events in hFUS+/+; Smn+/− mice. As shown in Fig. 6b, the splicing of Dusp22, Mphosph9, Adarb1, hnRNP A2/B1, Gria4, Vps16, Atxn2 and Agrin, which are significantly affected in hFUS+/+ mice, is not further modified by SMN decrease